Pathway figure: Targeting of protein translation as a new treatment paradigm for prostate cancer
Paper: Targeting of protein translation as a new treatment paradigm for prostate cancer. Vidya P. Ramamurthy, et al. Curr Opin Oncol. :10.1097/CCO.0000000000000367. PMC5591782, F1

Caption: PI3K pathway is activated in response to several extracellular stimuli resulting in the activation of downstream serine/threonine kinase, mTOR. mTOR associates with its binding partners and phosphorylates the translation repressors 4E-BPs, which consequently dissociates from eIF4E. Free eIF4E subsequently associates with eIF4A and eIF4G forming the “eIF4F translation initiation complex”. eIF4F consequently binds to m7G cap structure via the cap-binding protein eIF4E, promoting translation of numerous key oncogenic proteins. Mitogenic and stress signals can also activate eIF4E via components of the MAPK pathway including ERK and p38 MAPK. Both converge to activate MNK1/2, which bind to eIF4G and phosphorylate eIF4E at ser209 resulting in translation initiation. Drugs targeting cap dependent translation include (a) mTOR or dual PI3K/mTOR inhibitors; (b) eIF4E inhibitors; (c) inhibitors of eIF4E-4G interaction; (d) eIF4A inhibitors; (e) MNK degraders or inhibitors; (f) Inhibitors of eIF4E and Me7 G-capped mRNA interaction.
